Reaction: (2E,4E)-2,5-dichloromuconate = trans-2-chloro-4-carboxymethylenebut-2-en-1,4-olide + chloride
Mass and charge balanced.

The same reaction in each source database:
- KEGG: trans-2-Chloro-4-carboxymethylenebut-2-en-1,4-olide + Hydrochloric acid <=> 2,5-Dichloro-cis,cis-muconate

Names: chloromuconate cycloisomerase
EC numbers: 5.5.1.7 (chloromuconate cycloisomerase)
Source identifiers: KEGG R05392
MetaNetX MNXR149209
